Sphingolipid metabolism in an organism that the file does not name
Subsystem of OptFlux repository model iCM925, a genome-scale metabolic model of an organism that the file does not name. It holds 1 reaction and 1 gene.

1. 2ALKRED
   hxdcal + nadp <=> 2thexdec + h + nadph  (cytoplasm)
   Genes: Cbei_0379